EC 2.4.1.132: GDP-Man:Man1GlcNAc2-PP-dolichol alpha-1,3-mannosyltransferase (BRENDA) (part 1 of 2)
Reaction: GDP-D-mannose + D-Man-beta-(1->4)-D-GlcNAc-beta-(1->4)-D-GlcNAc-diphosphodolichol = GDP + D-Man-alpha-(1->3)-D-Man-beta-(1->4)-D-GlcNAc-beta-(1->4)-D-GlcNAc-diphosphodolichol
Class: Transferases > Glycosyltransferases > Hexosyltransferases
Synonyms: Alg2, Alg2 mannosyltransferase, alpha-1,3-mannosyltransferase, asparagine-linked glycosylation 2, GDP-Man:Dol-PP-GlcNAc2Man2 alpha-1,3-mannosyltransferase, GDP-Man:Man1GlcNAc2-PP-dolichol mannosyltransferase, GDP-mannose-oligosaccharide-lipid mannosyltransferase II, hALG2, mannosyltransferase II, mannosyltransferase, guanosine diphosphomannose-oligosaccharide-lipid II
KEGG pathways: N-Glycan biosynthesis; Various types of N-glycan biosynthesis
MetaCyc pathways: protein N-glycosylation initial phase (eukaryotic)
BRENDA pathways: dolichyl-diphosphooligosaccharide biosynthesis

Protein:
- Oryctolagus cuniculus, Saccharomyces cerevisiae, Saccharomyces cerevisiae A [Jensen 1981, Jensen 1984, Jensen 1982, Graham 1994, Gao 2004]
- A; Saccharomyces cerevisiae A [Graham 1995, Romero 1999, Thiel 2003, Yip 1994, Reynolds 1998, Wiggins 1998, Shpakov 1996]
- A; ALG2 protein; Saccharomyces cerevisiae [Shpakov 1996]
- A; Mnn1p; Saccharomyces cerevisiae [Graham 1995, Yip 1994, Reynolds 1998, Wiggins 1998]
- A; Mnt2p and Mnt3p; Mnn1p; Saccharomyces cerevisiae [Romero 1999]
- calf; Bos taurus [Herscovics 1983]
- pathogenic fungus; Cryptococcus neoformans [Doering 2000, Doering 1999]
- recombinant AceA; Komagataeibacter xylinus [Lellouch 2000]
- ALG2 (P43636); Saccharomyces cerevisiae, Saccharomyces cerevisiae ATCC 204508 [O'Reilly 2006, Kämpf 2009, Li 2018]
- ALG2 (P43636) (A; ALG2 protein); Saccharomyces cerevisiae [Thiel 2003]
- Alg2 (Q9DBE8) (gene ALG2); Mus musculus, Mus musculus C57/BL6J [Cossins 2013, Imamura 2014]
- ALG2 (Q9H553) (gene ALG2); Homo sapiens [Cossins 2013]
- ALG2 (Q9H553) (hALG2); Homo sapiens [Thiel 2003]
- wfcD (A6MF03); Escherichia coli, Escherichia coli O141 [Chen 2017]

Natural substrates and products:
- Mnn1p is required for the complex glycosylation of secreted proteins; Saccharomyces cerevisiae, Saccharomyces cerevisiae A [Yip 1994]
- hALG2: early steps of dolichol-linked oligosaccharide biosynthesis; Homo sapiens [Thiel 2003]
- role in the synthesis of the glucuronoxylomannan of the capsule; Cryptococcus neoformans [Doering 1999]
- GDP-alpha-D-mannose + D-Man-beta-(1->4)-D-GlcNAc-beta-(1->4)-D-GlcNAc-diphosphodolichol -> GDP + D-Man-alpha-(1->3)-D-Man-beta-(1->4)-D-GlcNAc-beta-(1->4)-D-GlcNAc-diphosphodolichol; Escherichia coli, Escherichia coli O141, Saccharomyces cerevisiae, Saccharomyces cerevisiae ATCC 204508 [Chen 2017, Li 2018]
- GDP-alpha-D-mannose + D-Man-beta-(1->4)-D-GlcNAc-beta-(1->4)-D-GlcNAc-diphosphodolichol -> GDP + D-Man-alpha-(1->3)-D-Man-beta-(1->4)-D-GlcNAc-beta-(1->4)-GlcNAc-diphosphodolichol (in eukaryotes, biosynthesis of N-glycans starts with the assembly of the common core oligosaccharide precursor Glc3Man9 GlcNAc2-PP-Dol, the glycan moiety of which is subsequently transferred onto selected Asn-Xaa-(Ser/Thr) acceptor sites of the nascent polypeptide chain by the oligosaccharyl-transferase complex); Saccharomyces cerevisiae [Kämpf 2009]
- GDP-alpha-D-mannose + D-Man-beta-(1->4)-D-GlcNAc-beta-(1->4)-D-GlcNAc-diphosphodolichol -> GDP + D-Man-alpha-(1->3)-D-Man-beta-(1->4)-D-GlcNAc-beta-(1->4)-GlcNAc-diphosphodolichol (the biosynthesis of asparagine-linked glycoproteins utilizes a dolichylpyrophosphate-linked glycosyl donor, which is assembled by the series of membrane-bound glycosyltransferases that comprise the dolichol pathway. Alg2 carries out an alpha1,3-mannosylation of D-Man-beta-(1-4)-D-GlcNAc-beta-(1-4)-D-GlcNAc-diphosphodolichol, followed by an alpha1,6-mannosylation, to form the first branched pentasaccharide intermediate of the dolichol pathway); Saccharomyces cerevisiae [O'Reilly 2006]
- GDPmannose + tetrasaccharide-diphosphoryl-lipid -> GDP + mannosyl-alpha-1,3-tetrasaccharide-diphosphoryl-lipid; Saccharomyces cerevisiae, Saccharomyces cerevisiae A [Graham 1995, Graham 1994, Romero 1999]
- GDPmannose + tetrasaccharide-diphosphoryl-lipid -> GDP + mannosyl-alpha-1,3-tetrasaccharide-diphosphoryl-lipid (involved in the biosynthesis of asparagine-linked saccharide chains of mammalian glycoproteins); Oryctolagus cuniculus [Jensen 1981, Jensen 1984]
- GDPmannose + tetrasaccharide-diphosphoryl-lipid -> GDP + mannosyl-alpha-1,3-tetrasaccharide-diphosphoryl-lipid (the 1,3-linked mannosyl residue in mammalian lipid-linked oligosaccharide of the structure Glc3Man9GlcNAc2 is produced by this enzyme); Oryctolagus cuniculus [Jensen 1981, Jensen 1984]
- GDPmannose + undecaprenyl-pyrophosphate-linked cellobiose -> ? (natural substrate); Komagataeibacter xylinus [Lellouch 2000]

Substrates and products:
- Alg2 shows no activity with D-Man-beta-(1-4)-D-GlcNAc-beta-(1-4)-D-GlcNAc-diphosphodolichol; Saccharomyces cerevisiae [O'Reilly 2006]
- Mnn1p family of alpha-1,3-mannosyltransferases is responsible for adding the terminal mannose residues of O-linked oligosaccharides, MNT2 and MNT3 genes in combination with MNN1 have overlapping roles in the addition of the fourth and fifth alpha-1,3-linked mannose residues to form Man4 and Man5 oligosaccharides; Saccharomyces cerevisiae, Saccharomyces cerevisiae A [Romero 1999]
- Mnn1p has 2 conserved aspartate residues necessary for activity; Saccharomyces cerevisiae, Saccharomyces cerevisiae A [Wiggins 1998]
- enzyme WfcD is expressed in Escherichia coli strain BL21(DE3), and the enzymatic product is identified by liquid chromatography-mass spectrometry (LC-MS), collision-induced dissociation electrospray ionization ion trap multiple tandem MS (CID-ESI-IT-MSn), and glycosidase digestion using the donor substrate GDP-Man and the synthetic acceptor substrate decyl diphosphate 2-acetamido-2-deoxy-alpha-D-glucopyranose (GlcNAc-PP-De). Analysis of donor substrate specificity of WfcD, overview. WfcD is an alpha-1,3-ManT that catalyzes the Man(alpha1-3)-GlcNAc-R linkage formation. No activity with GlcNAc-GlcNAc-PP-De, Glc-PP-De, UDP-GlcNAc, GlcNAc, and GlcNAc-NP; Escherichia coli, Escherichia coli O141 [Chen 2017]
- primary and secondary structure of the ALG2 protein; Saccharomyces cerevisiae, Saccharomyces cerevisiae A [Shpakov 1996]
- unique bifunctionality of Alg2 during lipid-linked oligosaccharide (LLO) synthesis; Saccharomyces cerevisiae, Saccharomyces cerevisiae ATCC 204508 [Li 2018]
- GDP-alpha-D-mannose + beta-D-Man-(1->4)-beta-D-GlcNAc-(1->4)-alpha-D-GlcNAc-diphosphodolichol -> GDP + alpha-D-Man-(1->3)-beta-D-Man-(1->4)-beta-D-GlcNAc-(1->4)-alpha-D-GlcNAc-diphosphodolichol (hALG2); Homo sapiens [Thiel 2003]
- GDP-alpha-D-mannose + D-Man-beta-(1->4)-D-GlcNAc-beta-(1->4)-D-GlcNAc-diphosphodolichol -> GDP + D-Man-alpha-(1->3)-D-Man-beta-(1->4)-D-GlcNAc-beta-(1->4)-GlcNAc-diphosphodolichol (Alg2 carries out an alpha1,3-mannosylation of Man-beta1,4-GlcNAc-beta1,4-GlcNAc-diphosphodolichol, followed by an alpha1,6-mannosylation, to form the first branched pentasaccharide intermediate of the dolichol pathway); Saccharomyces cerevisiae [O'Reilly 2006]
- GDP-alpha-D-mannose + D-Man-beta-(1->4)-D-GlcNAc-beta-(1->4)-D-GlcNAc-diphosphodolichol -> GDP + D-Man-alpha-(1->3)-D-Man-beta-(1->4)-D-GlcNAc-beta-(1->4)-GlcNAc-diphosphodolichol (Alg2 is able to catalyze both the addition of the alpa1,3- and alpha1,6-linked mannose residue to Man1GlcNAc2-PP-Dol, forming Man2GlcNAc2-PP-Dol (cf EC 2.4.1.132) and subsequently to Man3GlcNAc2-PP-Dol); Saccharomyces cerevisiae [Kämpf 2009]
- GDP-alpha-D-mannose + decyl diphosphate 2-acetamido-2-deoxy-alpha-D-glucopyranose -> GDP + ? (i.e. synthetic acceptor GlcNAc-PP-De); Escherichia coli, Escherichia coli O141 [Chen 2017]
- GDP-alpha-D-mannose + Man-(beta1,4)-Gn-(beta1,4)-Gn-PP-phytanyl -> GDP + Man-(alpha1,3)[Man-(alpha1,6)]-Man1Gn2-PPhy (synthesis of acceptor phytanyl oligosaccharide, Man1Gn2-PPhy, from Gn-(beta1,4)-Gn-PP-phytanyl (Gn2-PPhy) using yeast Alg1. Recombinant scAlg2 transfers 2 Man residues to the beta1,4-Man of the Man1Gn2-PPhy substrate with alpha1,6 and alpha1,3-linkages, yielding Man-(alpha1,3)[Man-(alpha1,6)]-Man1Gn2-PPhy, cf. EC 2.4.1.257); Saccharomyces cerevisiae, Saccharomyces cerevisiae ATCC 204508 [Li 2018]
- GDP-alpha-D-mannose + Manbeta(1-4)GlcNAcbeta(1-4)GlcNAc-PP-dolichol -> GDP + Manalpha(1-3)Manbeta(1-4)GlcNAcbeta(1-4)GlcNAc-PP-dolichol; Bos taurus [Herscovics 1983]
- GDP-alpha-D-mannose + P1-[11- (anthracen-9-ylmethoxy) undecyl]-(2-acetamido-2-deoxy-alpha-D-glucopyranosyl) diphosphate -> GDP + ? (i.e. GlcNAc-PP-AnthrU); Escherichia coli, Escherichia coli O141 [Chen 2017]
- GDPmannose + acceptor containing mannose alpha-1,3-linked at the non-reducing terminus -> ?; Cryptococcus neoformans [Doering 2000]
- GDPmannose + phytanyl-pyrophosphate-linked cellobiose -> ? (synthetic substrate for recombinant alpha-1,3-mannosyltransferase AceA, product is a trisaccharide); Komagataeibacter xylinus [Lellouch 2000]
- GDPmannose + tetrasaccharide-diphosphoryl-lipid -> GDP + mannosyl-alpha-1,3-tetrasaccharide-diphosphoryl-lipid; Oryctolagus cuniculus, Saccharomyces cerevisiae, Saccharomyces cerevisiae A [Jensen 1984, Jensen 1982, Graham 1994]
- GDPmannose + tetrasaccharide-diphosphoryl-lipid -> GDP + mannosyl-alpha-1,3-tetrasaccharide-diphosphoryl-lipid (no acceptor is dolichol-phosphate); Oryctolagus cuniculus [Jensen 1981]

Metals and ions:
- no require of divalent cations; Bos taurus [Herscovics 1983]
- Ca2+ (activates); Escherichia coli [Chen 2017]
- Ca2+ (activation, about 60% as effective as Mg2+); Oryctolagus cuniculus [Jensen 1981]
- Co2+ (activation, about 4% as effective as Mg2+); Oryctolagus cuniculus [Jensen 1981]
- Mg2+ (10 mM); Oryctolagus cuniculus [Jensen 1981]
- Mg2+ (activates); Escherichia coli [Chen 2017]
- Mg2+ (required); Saccharomyces cerevisiae [Li 2018]
- Mg2+ (requirement); Oryctolagus cuniculus [Jensen 1981, Jensen 1982]
- Mn2+ (activates); Escherichia coli [Chen 2017]
- Mn2+ (activation, about 40% as effective as Mg2+); Oryctolagus cuniculus [Jensen 1981]

Activators (+):
- cardiolipin (activation, 35% as effective as phosphatidylethanolamine); Oryctolagus cuniculus [Jensen 1982]
- dolichol (stimulates enzyme in the presence of inhibitory concentrations of phosphatidylcholine); Oryctolagus cuniculus [Jensen 1981]
- dolichyl phosphate (stimulates enzyme in the presence of inhibitory concentrations of phosphatidylcholine); Oryctolagus cuniculus [Jensen 1981]
- EDTA; Escherichia coli [Chen 2017]
- Nonidet P-40 (activation, up to 0.0225% v/v); Oryctolagus cuniculus [Jensen 1981]
- phosphatidylethanolamine (activation); Oryctolagus cuniculus [Jensen 1984, Jensen 1982]
- phosphatidylethanolamine (and mixtures with other phospholipids forming non-bilayer phospholipid phases e.g. hexagonal phases); Oryctolagus cuniculus [Jensen 1982]
- phosphatidylethanolamine (enzyme-phospholipid-complex formation); Oryctolagus cuniculus [Jensen 1982]
- phosphatidylethanolamine (from various eukaryotic and prokaryotic sources); Oryctolagus cuniculus [Jensen 1982]
- phosphatidylethanolamine (in the absence of detergent); Oryctolagus cuniculus [Jensen 1982]
- phosphatidylethanolamine (no activation by phosphatidylcholine, phosphatidylinositol, phosphatidylglycerol, sphingomyelin, lysophosphocholine or lysophosphoethanolamine); Oryctolagus cuniculus [Jensen 1982]
- phosphatidylethanolamine (phosphoethanolamine containing unsaturated acylchains); Oryctolagus cuniculus [Jensen 1982]
- phosphatidylserine (activation, 16-43% as effective as phosphatidylethanolamine); Oryctolagus cuniculus [Jensen 1982]

Inhibitors (-):
- active in presence of 10 mM EDTA; Bos taurus [Herscovics 1983]
- method of screening for alpha-1,3-mannosyltransferase inhibitors; Cryptococcus neoformans [Doering 2000]
- no inhibition by amphomycin; Oryctolagus cuniculus [Jensen 1981]
- not inhibited by amphomycin or tunicamycin; Cryptococcus neoformans [Doering 1999]
- ADP (weak); Oryctolagus cuniculus [Jensen 1981]
- ATP (weak); Oryctolagus cuniculus [Jensen 1981]
- Co2+; Escherichia coli [Chen 2017]
- Cu2+; Escherichia coli [Chen 2017]
- EDTA; Oryctolagus cuniculus [Jensen 1981]
- GDP; Cryptococcus neoformans [Doering 1999]
- GDP (50% inhibition at 0.0006 mM); Oryctolagus cuniculus [Jensen 1981]
- GDPglucose; Oryctolagus cuniculus [Jensen 1981]
- glycerol (1-2% v/v); Oryctolagus cuniculus [Jensen 1981]
- GMP (50% inhibition at 0.094 mM); Oryctolagus cuniculus [Jensen 1981]
- GTP (50% inhibition at 0.006 mM); Oryctolagus cuniculus [Jensen 1981]
- mannose-1-phosphate; Cryptococcus neoformans [Doering 1999]
- Ni2+; Escherichia coli [Chen 2017]
- NiCl2; Oryctolagus cuniculus [Jensen 1981]
- Phospholipids (stable bilayer forming, e.g. phosphatidylcholine, restorable by addition of cholesterol, dolichol and dolichol-derivatives); Oryctolagus cuniculus [Jensen 1984]
- UDP (weak); Oryctolagus cuniculus [Jensen 1981]
- UDP-N-acetylglucosamine (weak); Oryctolagus cuniculus [Jensen 1981]
- UDPglucose (weak); Oryctolagus cuniculus [Jensen 1981]
- UTP (weak); Oryctolagus cuniculus [Jensen 1981]
- Zn2+; Escherichia coli [Chen 2017]
- ZnCl2; Oryctolagus cuniculus [Jensen 1981]

KM:
- 0.00021 mM for tetrasaccharide-diphosphoryl-lipid (detergent-stimulated); Oryctolagus cuniculus [Jensen 1981]
- 0.00065 mM for GDPmannose (detergent-stimulated); Oryctolagus cuniculus [Jensen 1981]
- 0.00096 mM for tetrasaccharide-diphosphoryl-lipid; Oryctolagus cuniculus [Jensen 1982]
- 0.00142 mM for GDPmannose; Oryctolagus cuniculus [Jensen 1982]
- 0.56 mM for GDP-alpha-D-mannose (pH 7.0, 37°C, recombinant enzyme); Escherichia coli [Chen 2017]

Function:
- the conserved C-terminal EX7E motif, N-terminal cytosolic tail, and 3G-rich loop motifs in Alg2 play crucial roles for these activities, both in vitro and in vivo. Alg2 immunoprecipitates from extracts of yeast microsomal membranes also displays both alpha1,3- and alpha1,6-mannosyltransferase (MTase) activities. The conserved Val62 residue is required for yeast Alg2 function. The first E (E335) and His-336 are partially required for alpha1,6-mannosylation, and importance of both E335 and E343 of the EX7E domain for Alg2 function in vivo. Identification of three conserved G-rich motifs in scAlg2, located in the N-terminal cytosolic short tail, in the middle of Alg2, and in the C-terminal domain. Residues G17, G19, and G20 are within the N-terminal cytosolic tail of Alg2, importance of this domain for Alg2 function; Saccharomyces cerevisiae [Li 2018]
- malfunction (cells deleted for ALG2 are inviable. Mutant alg2 alleles display intraallelic complementation); Saccharomyces cerevisiae [Li 2018]
- malfunction (deficiency of GDP-Man:Man1GlcNAc2-PP-dolichol mannosyltransferase, is the cause of a congenital disorders of glycosylation designated CDG-Ii. The patients are normal at birth but develop in the 1st year of life a multisystemic disorder with mental retardation, seizures, coloboma of the iris, hypomyelination, hepatomegaly, and coagulation abnormalities. An accumulation of Man1GlcNAc2-PP-dolichol and Man2GlcNAc2-PP-dolichol is observed in skin fibroblasts of the patient. Incubation of patient fibroblast extracts with Man1GlcNAc2-PP-dolichol and GDP-mannose reveals a severely reduced activity of the mannosyltransferase elongating Man1GlcNAc2-PP dolichol); Homo sapiens [Thiel 2003]
- malfunction (enzyme mutations are linked to congenital myasthenic syndrome); Homo sapiens [Cossins 2013]
- malfunction (loss of Alg2 promotes osteoblast differentiation in ST-2 cells without affecting the protein level of Runx2. Alg2 knockdown does not affect endoplasmic reticulum stress or bone morphogenetic protein, BMP, signaling in ST-2 cells. Atf4,also known as CCAAT/enhancer-binding protein homologous protein (Chop), is mildly upregulated by sAlg2, but only in BMP-2-treated cells. The expression of a target of the Atf6 pathway, heat shock protein 5 (Hspa5), is not altered by loss of Alg2); Mus musculus [Imamura 2014]
- metabolism (ALG2 is an alpha-1,3-mannosyltransferase that catalyses the second and third mannosylation steps in the N-linked glycosylation pathway); Homo sapiens, Mus musculus [Cossins 2013]
- metabolism (asparagine-linked glycosylation (ALG) is one of the most common protein modification reactions in eukaryotic cells, as many proteins that are translocated across or integrated into the rough endoplasmic reticulum carry N-linked oligosaccharides. Linkage between an asparagine-linked glycosylation mannosyltransferase gene and osteochondrogenesis); Mus musculus [Imamura 2014]
- metabolism (the fourth and fifth steps of lipid-linked oligosaccharide (LLO) synthesis are catalyzed by Alg2, an unusual mannosyltransferase (MTase) with two different MTase activities); Saccharomyces cerevisiae [Li 2018]
- physiological function (WfcD is the first characterized bacterial mannosyltransferase that acts on the Man-alpha-(1->3)-GlcNAc linkage); Escherichia coli [Chen 2017]
- physiological function (asparagine (N)-linked glycosylation requires the ordered, stepwise synthesis of lipid-linked oligosaccharide (LLO) precursor Glc3Man9GlcNAc2-diphosphate-dolichol (Glc3Man9Gn2-PDol) on the endoplasmic reticulum. The fourth and fifth steps of LLO synthesis are catalyzed by Alg2, an unusual mannosyltransferase (MTase) with two different MTase activities. Alg2 adds both an alpha1,3- and alpha1,6-mannose ontoManGlcNAc2-PDol to form the trimannosyl core Man3GlcNAc2-PDol. Alg2-dependent Man3GlcNAc2-PDol production relies on net-neutral lipids with a propensity to form bilayers); Saccharomyces cerevisiae [Li 2018]
- physiological function (human immunodeficiency virus type 1 enhancer-binding protein 3, Hivep3 or Schnurri-3, Zas3, and Krc, is essential for the expression of asparagine-linked glycosylation 2 in the regulation of osteoblast and chondrocyte differentiation. Alg2 suppresses osteoblast differentiation by inhibiting the activity of Runx2. Alg2 silencing suppresses the expression of Creb3l2 and chondrogenesis. Enzyme ALG2 is associated with osteochondrogenesis, Alg2 is a downstream mediator of Hivep3 and suppresses osteogenesis, whereas it promotes chondrogenesis. Regulation analysis, overview); Mus musculus [Imamura 2014]
- physiological function (the enzyme transfers D-mannosyl units to endoplasmic reticulum membrane-bound N-acetylglucosaminyl dolichyl-phosphates); Homo sapiens, Mus musculus [Cossins 2013]

Expression:
- down-regulated (knockdown of human immunodeficiency virus type 1 enhancer-binding protein 3, Hivep3, downregulates Alg2 expression. Expression of the Alg2 gene is reduced upon knockdown of Hivep3 in osteoblastic cells); Mus musculus [Imamura 2014]

Localisation:
- cytoplasm; Mus musculus [Cossins 2013]
- endoplasmic reticulum; Mus musculus, Saccharomyces cerevisiae [Imamura 2014, Li 2018]
- endoplasmic reticulum (ALG2 is a type I transmembrane protein with the active site located in the cytosol); Homo sapiens [Cossins 2013]
- endoplasmic reticulum (physical interactions between the Alg1, Alg2, and Alg11 mannosyltransferases); Saccharomyces cerevisiae [Gao 2004]
- Golgi apparatus; Saccharomyces cerevisiae [Yip 1994, Reynolds 1998]
- Golgi membrane; Saccharomyces cerevisiae [Graham 1995]
- Golgi membrane colocalizes with guanosine diphosphatase; Saccharomyces cerevisiae [Graham 1994]
- membrane; Cryptococcus neoformans, Saccharomyces cerevisiae [Doering 1999, O'Reilly 2006, Kämpf 2009, Li 2018]
- membrane (type II transmembrane proteins); Saccharomyces cerevisiae [Romero 1999, Yip 1994]
- microsome; Oryctolagus cuniculus, Bos taurus, Saccharomyces cerevisiae [Jensen 1981, Jensen 1984, Jensen 1982, Herscovics 1983, Li 2018]

Source tissue:
- asparagine-linked glycosylation 2 (Alg2) is commonly downregulated in BMP-2-induced osteoblast differentiation in both MC3T3-E1 and ST-2 cells; Mus musculus [Imamura 2014]
- chondrocyte; Mus musculus [Imamura 2014]
- liver; Oryctolagus cuniculus [Jensen 1981, Jensen 1984, Jensen 1982]
- MC3T3-E1 cell (a calvarial bone-derived osteoblast cell line); Mus musculus [Imamura 2014]
- muscle (distribution of ALG2 in mouse muscle sections by immunohistochemic analysis, Alg2 is enriched at endplate regions of the muscle sections, the region of the alpha-bungarotoxin binding); Mus musculus [Cossins 2013]
- osteoblast; Mus musculus [Imamura 2014]
- pancreas; Bos taurus [Herscovics 1983]
- skin fibroblast; Homo sapiens [Thiel 2003]
- ST-2 cell; Mus musculus [Imamura 2014]

Post-translational modification:
- glycoprotein; Saccharomyces cerevisiae [Graham 1995]
- glycoprotein N- and O-linked oligosaccharides; Saccharomyces cerevisiae [Graham 1994]
- no glycoprotein; Saccharomyces cerevisiae [Kämpf 2009]

Variants:
- ALG2 downregulation in ST-2 cells by siRNA transfection; Mus musculus [Imamura 2014]
- ALG2 mutant with severely reduced enzyme activity; Homo sapiens, Saccharomyces cerevisiae [Thiel 2003]
- Mnn1 mutant strain; Saccharomyces cerevisiae [Yip 1994]
- lumenal domain retention mutants of Mnn1p; Saccharomyces cerevisiae [Reynolds 1998]
- mutagenesis of Mnn1p by altering either of the 2 conserved aspartates eliminates all enzymic activity, but does not affect the overall folding and assembly of Mnn1p; Saccharomyces cerevisiae [Wiggins 1998]
- mutational analysis of Alg2 and identification of amino acids required for its activity. None of the four domains (predicted as transmembrane-spanning helices) is essential for transferase activity because truncated Alg2 variants can exert their function as long as Alg2 is associated with the endaplasmic reticulum by either its N- or C-terminal hydrophobic regions; Saccharomyces cerevisiae [Kämpf 2009]
- site-directed mutagenesis of conserved EX7E motif. Trx-scAlg2E335A, mutated in the first E, has significantly decreased activity, producing no final product and only 32% of intermediate Man2Gn2. Trx-scAlg2E343A, mutated in the second E, has no detectable activity. The intervening amino acids of the EX7E are also important, though less than either E335 or E343. Trx-scAlg2H336A and Trx-scAlg2F337A produce 8% and 26% of Man3Gn2 product, respectively, compared to wild-type. Cells deleted for ALG2 are inviable, a plasmid shuffling technique is used to measure complementation. Mutant alg2 alleles display intraallelic complementation. Mutations (changed to proline) in five of the glycines (G19, G20, G256, G357, G358) result in complete loss of activity, while two of them (G17, G257) are significantly decreased; Saccharomyces cerevisiae [Li 2018]
- variant c.214_226delinsAGTCCCCGGC, p.72_75delinsSPR, removes a highly conserved GDWL motif of the glycosyltransferase 4-like domain, and inserts three different amino acids; Homo sapiens [Cossins 2013]
- D203A (mutation has no influence on Alg2 function); Saccharomyces cerevisiae [Kämpf 2009]
- D248A (mutation has no influence on Alg2 function); Saccharomyces cerevisiae [Kämpf 2009]
- E264A (mutation has no influence on Alg2 function); Saccharomyces cerevisiae [Kämpf 2009]
- E335A (mutant has some residual activity); Saccharomyces cerevisiae [Kämpf 2009]
- E335A (significant lower level of product formation); Saccharomyces cerevisiae [O'Reilly 2006]
- E335A (site-directed mutagenesis, Trx-scAlg2E335A produces only no final product and only 32% of intermediate Man2Gn2 compared to wild-type enzyme); Saccharomyces cerevisiae [Li 2018]
- E335A/E343A (significant lower level of product formation, identical to that of the E335A mutant); Saccharomyces cerevisiae [O'Reilly 2006]
- E343A (inactive mutant enzyme); Saccharomyces cerevisiae [Kämpf 2009]
- E343A (no activity); Saccharomyces cerevisiae [O'Reilly 2006]
- E343A (site-directed mutagenesis, inactive mutant); Saccharomyces cerevisiae [Li 2018]
- F337A (site-directed mutagenesis, Trx-scAlg2F337A produces 26% Man3Gn2 product compared to wild-type enzyme); Saccharomyces cerevisiae [Li 2018]
- G337A (mutation has no influence on Alg2 function); Saccharomyces cerevisiae [Kämpf 2009]
- G337E (nonfunctional enzyme variant); Saccharomyces cerevisiae [Kämpf 2009]
- G337R (nonfunctional enzyme variant); Saccharomyces cerevisiae [Kämpf 2009]
- G338A (mutation has no influence on Alg2 function); Saccharomyces cerevisiae [Kämpf 2009]
- G377R (site-directed mutagenesis, a temperature-sensitive alg2-1 mutant containing a single missense mutation, catalytically inactive); Saccharomyces cerevisiae [Li 2018]
- G393T/DELTAG1040 (mutation in a patient with a congenital disorders of glycosylation designated CDG-Ii caused by ALG2 deficiency); Homo sapiens [Thiel 2003]
- H336A (mutation has no influence on Alg2 function); Saccharomyces cerevisiae [Kämpf 2009]
- H336A (site-directed mutagenesis, Trx-scAlg2H336A produces 8% Man3Gn2 product compared to wild-type enzyme); Saccharomyces cerevisiae [Li 2018]
- K206A (mutation has no influence on Alg2 function); Saccharomyces cerevisiae [Kämpf 2009]
- K210A (mutation has no influence on Alg2 function); Saccharomyces cerevisiae [Kämpf 2009]
- K229A (mutation has no effect on growth and glycosylation); Saccharomyces cerevisiae [Kämpf 2009]
- K230A (mutation causes loss of Alg2 activity); Saccharomyces cerevisiae [Kämpf 2009]
- K251A (mutation has no influence on Alg2 function); Saccharomyces cerevisiae [Kämpf 2009]
- N231A (mutation has no effect on growth and glycosylation); Saccharomyces cerevisiae [Kämpf 2009]
- N392A (mutation has no influence on Alg2 function); Saccharomyces cerevisiae [Kämpf 2009]
- P192A (mutation has no influence on Alg2 function); Saccharomyces cerevisiae [Kämpf 2009]
- P359A (mutation has no influence on Alg2 function); Saccharomyces cerevisiae [Kämpf 2009]
- V62G (site-directed mutagenesis, Trx-scAlg2V62G produces 25% Man3Gn2 product compared to wild-type enzyme. The HA-tagged mutant allele (3HAscAlg2V62G) fails to complement the lethality of the alg2DELTA LSY2 when grown on 5-FOA); Saccharomyces cerevisiae [Li 2018]
- V68G (naturally occuring mutation, a non-conservative change, a pathogenic mutation causing a rare congenital disorder such as congenital myasthenic syndrome, CMS); Homo sapiens [Cossins 2013]
- V68G (site-directed mutagenesis, the mutant shows reduced expression in muscle); Mus musculus [Cossins 2013]

References:
[Jensen 1981] Jensen, J.W.; Schutzbach, J.S. The biosynthesis of oligosaccharide-lipids. Partial purification and characterization of mannosyltransferase II (1981), J. Biol. Chem., 256, 12899-12904.
[Jensen 1984] Jensen, J.W.; Schutzbach, J.S. Activation of mannosyltransferase II by nonbilayer phospholipids (1984), Biochemistry, 23, 1115-1119.
[Jensen 1982] Jensen, J.W.; Schutzbach, J.S. The biosynthesis of oligosaccharide-lipids. Activation of mannosyltransferase II by specific phospholipids (1982), J. Biol. Chem., 257, 9025-9029.
[Graham 1995] Graham, T.R.; Krasnov, V.A. Sorting of yeast alpha 1,3 mannosyltransferase is mediated by a lumenal domain interaction, and a transmembrane domain signal that can confer clathrin-dependent Golgi localization to a secreted protein (1995), Mol. Biol. Cell, 6, 809-824.
[Graham 1994] Graham, T.R.; Seeger, M.; Payne, G.S.; MacKay, V.L.; Emr, S.D. Clathrin-dependent localization of alpha 1,3 mannosyltransferase to the Golgi complex of Saccharomyces cerevisiae (1994), J. Cell. Biol., 127, 667-678.
[Romero 1999] Romero, P.A.; Lussier, M.; Veronneau, S.; Sdicu, A.M.; Herscovics, A.; Bussey, H. Mnt2p and Mnt3p of Saccharomyces cerevisiae are members of the Mnn1p family of alpha-1,3-mannosyltransferases responsible for adding the terminal mannose residues of O-linked oligosaccharides (1999), Glycobiology, 9, 1045-1051.
[Thiel 2003] Thiel, C.; Schwarz, M.; Peng, J.; Grzmil, M.; Hasilik, M.; Braulke, T.; Kohlschuetter, A.; von Figura, K.; Lehle, L.; Koerner, C. A new type of congenital disorders of glycosylation (CDG-Ii) provides new insights into the early steps of dolichol-linked oligosaccharide biosynthesis (2003), J. Biol. Chem., 278, 22498-22505.
[Lellouch 2000] Lellouch, A.C.; Watt, G.M.; Geremia, R.A.; Flitsch, S.L. Phytanyl-pyrophosphate-linked substrate for a bacterial alpha-mannosyltransferase (2000), Biochem. Biophys. Res. Commun., 272, 290-292.
[Doering 2000] Doering, T. alpha-1,3-Mannosyltransferase from Cryptococcus neoformans and other pathogenic fungi and method of screening for alpha-1,3-mannosyltransferase inhibitors and anti-fungal therapeutics (2000), PCT Int. Appl., 2000, 38pp.
[Yip 1994] Yip, C.L.; Welch, S.K.; Klebl, F.; Gilbert, T.; Seidel, P.; Grant, F.; O'Hara, P.J.; MacKay, V.L. Cloning and analysis of the Saccharomyces cerevisiae MNN9 and MNN1 genes required for complex glycosylation of secreted proteins (1994), Proc. Natl. Acad. Sci. USA, 91, 2723-2727.
[Doering 1999] Doering, T. A unique alpha-1,3-mannosyltransferase of the pathogenic fungus Cryptococcus neoformans (1999), J. Bacteriol., 181, 5482-5488.
[Reynolds 1998] Reynolds, T.B.; Hopkins, B.D.; Lyons, M.R.; Graham, T.R. The high osmolarity glycerol response (HOG) MAP kinase pathway controls localization of a yeast Golgi glycosyltransferase (1998), J. Cell Biol., 143, 935-946.
[Wiggins 1998] Wiggins, C.A.R.; Munro, S. Activity of the yeast MNN1 alpha-1,3-mannosyltransferase requires a motif conserved in many other families of glycosyltransferases (1998), Proc. Natl. Acad. Sci. USA, 95, 7945-7940.
[Shpakov 1996] Shpakov, A.O.; Derkach, K.V. Yeast dolichol-coupled mannosyltransferases. Theoretical analysis of primary structure and identification of sites homologous to other enzymes of the dolichol cycle (1996), Zh. Evol. Biokhim. Fiziol., 32, 3-18.
[Herscovics 1983] Herscovics, A.; Warren, C.D.; Jeanloz, R.W. Solubilization of an alpha-(1-3)-D-mannosyltransferase from pancreas which utilizes synthetic dolichyl pyrophosphate trisaccharide beta-Man-(1-4)-beta-GlcNAc-(1-4)-GlcNAc as substrate (1983), FEBS Lett., 156, 298-302.
[Gao 2004] Gao, X.D.; Nishikawa, A.; Dean, N. Physical interactions between the Alg1, Alg2, and Alg11 mannosyltransferases of the endoplasmic reticulum (2004), Glycobiology, 14, 559-570.
[O'Reilly 2006] O'Reilly, M.K.; Zhang, G.; Imperiali, B. In vitro evidence for the dual function of Alg2 and Alg11: essential mannosyltransferases in N-linked glycoprotein biosynthesis (2006), Biochemistry, 45, 9593-9603.
[Kämpf 2009] Kämpf, M.; Absmanner, B.; Schwarz, M.; Lehle, L. Biochemical characterization and membrane topology of Alg2 from Saccharomyces cerevisiae as a bifunctional alpha1,3- and 1,6-mannosyltransferase involved in lipid-linked oligosaccharide biosynthesis (2009), J. Biol. Chem., 284, 11900-11912.
[Cossins 2013] Cossins, J.; Belaya, K.; Hicks, D.; Salih, M.A.; Finlayson, S.; Carboni, N.; Liu, W.W.; Maxwell, S.; Zoltowska, K.; Farsani, G.T.; Laval, S.; Seidhamed, M.Z.; Seidhamed, M.Z.; Donnelly, P.; Bentley, D.; McGowan, S.J.; Mueller, J.; Palace, J.; Lochmueller, H.; Beeson, D. Congenital myasthenic syndromes due to mutations in ALG2 and ALG14 (2013), Brain, 136, 944-956.
[Imamura 2014] Imamura, K.; Maeda, S.; Kawamura, I.; Matsuyama, K.; Shinohara, N.; Yahiro, Y.; Nagano, S.; Setoguchi, T.; Yokouchi, M.; Ishidou, Y.; Komiya, S. Human immunodeficiency virus type 1 enhancer-binding protein 3 is essential for the expression of asparagine-linked glycosylation 2 in the regulation of osteoblast and chondrocyte differentiation (2014), J. Biol. Chem., 289, 9865-9879.
[Chen 2017] Chen, C.; Hou, X.; Utkina, N.; Danilov, L.; Zhou, D.; Torgov, V.; Veselovsky, V.; Liu, B.; Feng, L. Identification and biochemical characterization of a novel alpha-1,3-mannosyltransferase WfcD from Escherichia coli O141 (2017), Carbohydr. Res., 443-444, 78-86 .
[Li 2018] Li, S.-T.; Wang, N.; Xu, X.-X.; Fujita, M.; Nakanishi, H.; Kitajima, T.; Dean, N.; Gao, X.-D. Alternative routes for synthesis of N-linked glycans by Alg2 mannosyltransferase (2018), FASEB J., 32, 2492-2506 .